LMO7 protein (gene LMO7, UniProt A8E4L8, BMDBP02457)

Organism: Bos taurus
Type: enzyme
General function: Cell wall/membrane/envelope biogenesis

Associated metabolites
Zinc